Text mining of the figure suggests these Homo sapiens genes: HLA-DRB1, BHMT, CBS

Caption: Hepatic methionine metabolism and GSH synthesis. Up to half of the daily intake of methionine (Met) is catabolized to S-adenosylmethionine (SAMe) in the liver in a reaction catalyzed by methionine adenosyltransferase (MAT). SAMe is the link to three key metabolic pathways - polyamine synthesis, transmethylation and transsulfuration. Polyamine synthesis is required for cell growth and here SAMe is decarboxylated and the remaining propylamino moiety is donated to putrescine and spermidine. In transmethylation, SAMe donates its methyl group to a large variety of acceptor molecules in reactions catalyzed by methyltransferases (MTs). S-adenosylhomocysteine (SAH), generated as a result of transmethylation, is a potent inhibitor of all transmethylation reactions. Hydrolysis of SAH to homocysteine (Hcy) and adenosine is through a reversible reaction catalyzed by SAH hydrolase, whose thermodynamics favors biosynthesis rather than hydrolysis. In vivo this reaction proceeds as hydrolysis because the products Hcy and adenosine are promptly removed. Hcy can be remethylated to form methionine via methionine synthase (MS), which requires folate and vitamin B12 and betaine homocysteine methyltransferase (BHMT), which requires betaine. MS-mediated homocysteine remethylation requires 5-methyltetrahydrofolate (5-MTHF), which is generated from 5,10-methylenetetrahydrofolate (5,10-MTHF) in a reaction catalyzed by methylenetetrahydrofolate reductase. 5-MTHF is then converted to tetrahydrofolate (THF) as it donates its methyl group and THF is converted back to 5,10-MTHF. In trans-sulfuration, Hcy is converted to cysteine (Cys), the rate-limiting precursor for GSH, via a two-step enzymatic process catalyzed by cystathionine β-synthase (CBS) and cystathionase, both requiring vitamin B6. Cys is then converted to GSH. The trans-sulfuration pathway is particularly active in the liver and allows methionine and SAMe to be effectively utilized as GSH precursor.
Paper: REGULATION OF GLUTATHIONE SYNTHESIS. Shelly C. Lu. Mol Aspects Med. ;30(1-2):42-59. PMC2704241, Fig. 5
Pathway figure: Hepatic methionine metabolism and GSH synthesis
